MNXR187435: reaction in the MetaNetX namespace

Reaction: a tRNA precursor with a 5' extension (MNXM7207) + Ribonucleoside-Monophosphates (MNXM737915) = a tRNA precursor with a 5' extension and a long 3' trailer (MNXM8463) + H2O (WATER)
Not balanced or not checked.
Compounds:
- a tRNA precursor with a 5' extension (MNXM7207; metacycM:CPD0-2354)
- Ribonucleoside-Monophosphates (MNXM737915; seedM:cpd28108), C5H8O7P*, charge -2, SMILES [*][C@@H]1O[C@H](COP(=O)([O-])[O-])[C@@H](O)[C@H]1O
- a tRNA precursor with a 5' extension and a long 3' trailer (MNXM8463; metacycM:CPD0-2351)
- H2O (WATER; mnx:WATER), H2O, charge 0, SMILES [H]O[H]

The same reaction in each source database:
- ModelSEED rxn47427: H2O + CPD0-2351 = CPD0-2354 + Ribonucleoside-Monophosphates
